Decreased, thyroid hormone binding to thyroid hormone receptor
Key event 2104, AOP-Wiki

Level of organisation: Molecular

Part of:
- Thyroid hormone antagonism leading to impaired oligodendrocyte maturation during development and subsequent decreased cognition (AOP 485, as key event)